Metal sequestration by antimicrobial proteins

Organism: Homo sapiens
Source: Reactome R-HSA-6799990

Metals are necessary for all forms of life including microorganisms, evidenced by the fact that metal cations are constituents of approximately 40% of all proteins crystallized to date (Waldron KJ et al. 2009; Foster AW et al. 2014; Guengerich FP 2014, 2015). The ability of microorganisms to maintain the intracellular metal quota is essential and allows microorganisms to adapt to a variety of environments. Accordingly, the ability of the host to control metal quota at inflammation sites can influence host-pathogen interactions. The host may restrict microbial growth either by excluding essential metals from the microbes, by delivery of excess metals to cause toxicity, or by complexing metals in microorganisms (Becker KW & Skaar EP 2014).
References, PMID: 26055725, 19675642, 25160626, 25160633, 25211180

Parent pathway: Antimicrobial peptides

Steps (the source gives no order):

Reaction 1: S100A7/S100A15 binds Zn2+
Inputs: 2 Zn2+ + S100A7, S100A7A:Ca2+
Outputs: S100A7, S100A7A:Ca2+:Zn2+
Location: extracellular region
Human S100A7 (known as psoriasin) is expressed in epidermal basal keratinocyte (Martinsson H et al.
2005). During keratinocyte differentiation in epidermis, S100A7 redistributes to the cell periphery suggesting that S100A7 is released from differentiated keratinocytes (Broome AM et al. 2003; Ruse M et al. 2003). Extracellular S100A7 can act as an antibacterial agent restricting growth of E.coli (Glaser R et al. 2005). When purified from human cells the antimicrobial activity of S100A7 can be reversed by the addition of zinc suggesting that S100A7 may inhibit microbial growth through zinc chelation (Glaser R et al. 2005). Additionally, S100A7 has been reported to kill by permeabilizing bacterial membranes (Michalek M et al. 2009). The killing activity of S100A7 showed pH-dependent target specificity (Michalek M et al. 2009). At neutral pH, the Gram-negative bacterium E. coli was killed apparently without compromising its membrane, whereas at low pH exclusively the Gram-positive bacterium B. megaterium was killed by permeabilization of its cytoplasmic membrane (Michalek M et al. 2009).
Structural studies revealed that S100A7 functions as (Ca2+)-bound homodimer, which can load two Zn2+ ions at symmetrically disposed sites across the dimer interface using residues His-86 and His-90 from one subunit and residues His-17 and Asp-24 from the other (Brodersen DE et al. 1999). Binding of Zn2+ is believed to stabilize the dimer and potentially mediate S100A7 function during infection (Brodersen DE et al. 1999).
S100A7 and its paralog, S100A7A (S100A15 or koebnerisin) display 93% sequence identity (Wolf R et al. 2011; Murray JI et al. 2012). Human S100A7A (S100A15) showed antimicrobial activity against E. coli (Büchau AS et al. 2007). Moreover, structural and solution binding studies revealed similar affinities of zinc ion for S100A7 and S100A7A (S100A15) (Murray JI et al. 2012). Though the Reactome project describes psoriasin (S100A7) and koebnerisin (S100A7A) as antimicrobial proteins with the metal-chelating properties, additional studies are needed to more fully define the contribution of S100A7 and S100A7A to nutritional immunity.
Particularly high expression of S100A7 and S100A7A was observed in inflamed psoriatic lesions, which are characterized by disturbed epidermal differentiation and inflammation (Madsen P et al. 1991). Circulating leukocytes (PBMCs) of patients with psoriasis produced increased levels of koebnerisin and psoriasin compared to healthy individuals (Batycka-Baran A et al. 2015). Both S100A proteins further acted as 'alarmins' on PBMC to induce proinflammatory cytokines implicated in the pathogenesis of psoriasis, such as IL-1beta, TNFalpha, IL6 and IL8 (Batycka-Baran A et al. 2015). However, inflammatory activities of S100A7 and S100A7A were found to serve distinct roles in epithelial homeostasis, inflammation, and cancer (Hattinger E et al. 2013; Wolf R et al. 2011; Murray JI et al. 2012). S100A7 signals through the receptor for advanced glycation products (RAGE) in a zinc-dependent manner, while S100A15 signals through a yet unidentified G-protein coupled receptor in a zinc-independent manner (Wolf R et al. 2011; Murray JI et al. 2012). Apart from inflammatory skin diseases an elevated expression of S100A7 was found in several epithelial cancers such as squamous cell carcinoma (SCC) of the skin, bladder, lung as well as in in situ ductal breast carcinoma (Celis JE et al. 1996; Al-Haddad S et al. 1999; Emberley ED et al. 2004; Moubayed N et al. 2007; Qi Z et al. 2015).
Where:
  S100A7, S100A7A:Ca2+ = complex of 2 Ca2+, S100A7, S100A7A
  S100A7, S100A7A = any of S100A7 dimer, koebnerisin
  S100A7 dimer = complex of 2 S100A7
  koebnerisin = complex of 2 S100A7A
  S100A7, S100A7A:Ca2+:Zn2+ = complex of 2 Zn2+, S100A7, S100A7A:Ca2+
References, PMID: 17136347, 26053695, 22747601, 15217497, 20596736, 15568027, 1940442, 23664757, 17625598, 10595935, 10026247, 8618345, 15740587, 19810752, 12704215, 19162067, 26055798, 12839573

Reaction 2: S100A8:S100A9 binds Mn2+
Inputs: 2 Na+ + S100A8:S100A9:Ca2+ + 2 Mn2+
Outputs: S100A8:S100A9:Ca2+:Mn2+:Na+
Location: extracellular region
S100A8 and S100A9 are calcium-binding regulators of inflammatory processes and immune response (also know as migration inhibitory factor-related proteins 8 (MRP8) and MRP14). S100A8 & S100A9 are constitutively expressed in neutrophils, myeloid-derived dendritic cells, platelets, osteoclasts and hypertrophic chondrocytes (Hessian PA et al. 1993; Kumar A et al. 2003; Healy AM et al. 2006; Schelbergen RF et al 2012). In contrast, these molecules are induced under inflammatory stimuli in monocytes/macrophages, microvascular endothelial cells, keratinocytes and fibroblasts (Hessian PA et al. 1993; Eckert RL et al. 2004; Viemann D et al. 2005; McCormick MM et al. 2005; Hsu K et al. 2005). S100A8 & S100A9 are known to have diverse functions including antimicrobial activities. During infectious processes S100A8 and S100A9 are delivered to the tissue abscess by recruited neutrophils. S100A8 & S100A9 exist mainly as a S100A8:S100A9 heterodimer which is termed calprotectin based on its role in innate immunity (Korndorfer IP et al. 2007). Calprotectin inhibits bacterial growth through chelation of extracellular manganese Mn(2+), zinc Zn(2+) and possibly iron Fe(2+) and thus restricts metal-ion availability during infection (Damo SM et al. 2013; Brophy MB et al. 2012, 2013; Hayden JA et al. 2013; Gagnon DM et al. 2015; Nakashige TG et al. 2015). Calprotectin exhibited antimicrobial activity for a broad range of Gram-positive and Gram-negative bacterial pathogens including Staphylococcus aureus, Staphylococcus epidermidis, Staphylococcus lugdunensis, Enterococcus faecalis, Acinetobacter baumannii, Pseudomonas aeruginosa, Escherichia coli, Shigella flexneri and Acinetobacter baumannii (Damo SM et al. 2013; Kehl-Fie TE et al. 2011; Nakashige TG et al. 2015).
Both S100A8 and S100A9 belong to the S100 family of helix-turn-helix (EF-hand) calcium Ca(2+)-binding proteins. S100 proteins are involved in a wide range of cellular functions (Donato R et al. 2013; Zackular JP et al. 2015; Vogl et al. 2007). Within cells, S100 proteins are involved in aspects of regulation of proliferation, differentiation, apoptosis, Ca(2+) homeostasis, inflammation and migration/invasion (Donato R et al. 2013). During infection, certain S100 proteins can be secreted or released by cells to act as damage-associated molecular patterns (DAMPs) and interact with pattern recognition receptors to modulate inflammatory responses (Foell D et al. 2007; Vogl et al. 2007). In addition, these inflammatory S100 proteins have antimicrobial function by sequestering essential transition metals from bacteria, preventing their growth (Zackular JP et al. 2015). The fundamental structural unit of S100 proteins is a highly integrated antiparallel dimer (Potts BC et al. 1995; Heizmann CW et al. 2002; Brodersen DE et al. 1999; Moroz OV et al. 2009; Gagnon DM et al. 2015). All S100 proteins form this structure as homodimers. S100A8 and S100A9 are unique among all members of the S100 family because they preferentially form a heterodimer. Calprotectin (S100A8:S100A9) and other S100 proteins are Ca(2+)-activated regulators (Brophy MB et al. 2012; Donato R et al. 2013). Inside the cell, where the basal level of Ca(2+) is in the nanomolar range, S100 proteins can serve as a sensor of Ca(2+)-mediated signals. In the extracellular milieu, S100 proteins are perpetually (Ca2+)-bound because Ca(2+) concentration is in the millimolar range. Ca(2+) is also known to stimulate formation of higher order oligomers of S100 proteins, including S100A8/S100A9 tetramers (Leukert N et al. 2006; Korndörfer IP et al. 2007). Upon dimerization S100A8 and S100A9 form two metal binding sites at the dimer interface, both of which can bind to Zn(2+) with high affinity (Kd Zn(2+) about 10e-9 M) (Damo SM et al. 2013; Brophy MB et al. 2013). A chelation of Mn(2+) involves a single binding site (Kd Mn(2+) around 10e-7 - 10e-8 M) (Damo SM et al. 2013; Hayden JA et al. 2013; Gagnon DM et al. 2015).
Thus, calprotectin S100A8:S100A9 inhibits bacterial growth by targeting transition metals and sequestering these metals in a process referred to as nutritional immunity.
Where:
  S100A8:S100A9:Ca2+ = complex of 4 Ca2+, 2 calprotectin
  calprotectin = complex of S100A8, S100A9
  S100A8:S100A9:Ca2+:Mn2+:Na+ = complex of 2 Na+, S100A8:S100A9:Ca2+, 2 Mn2+
References, PMID: 23276281, 15598812, 11991838, 26055713, 15191538, 7552751, 26302479, 17767165, 25597447, 10026247, 21843872, 22834835, 15699168, 22127564, 24245608, 16216873, 8445331, 14555857, 23431180, 23082970, 16690079, 19386136, 16682612, 17553524

Reaction 3: Lactoferrin scavenges iron ions
Inputs: 2 CO3(2-) + 2 Fe3+ + LTF
Outputs: LTF:2xFe3+:2xCO3(2-)
Location: phagocytic vesicle lumen
Lactoferrin is secreted from many tissues to collect stray iron ions that can catalyze unwanted reactions, and to starve microorganisms of this important metal. One molecule of lactoferrin can load two ferric (Fe(3+)) ions together with two carbonate (CO3(2-)) anions (Haridas et al. 1995).
Where:
  CO3(2-) = carbonate
  LTF:2xFe3+:2xCO3(2-) = complex of 2 CO3(2-), 2 Fe3+, LTF
References, PMID: 15299793

Reaction 4: S100A8:S100A9 binds Zn2+
Inputs: 4 Zn2+ + S100A8:S100A9:Ca2+
Outputs: S100A8:S100A9:Ca2+:Zn2+
Location: extracellular region
Two members of the S100 protein family, S100A8 (also know as migration inhibitory factor-related proteins 8 (MRP8)) and S100A9 (MRP14) are calcium-binding regulators of inflammatory processes and immune response. S100A8 & S100A9 are constitutively expressed in neutrophils, myeloid-derived dendritic cells, platelets, osteoclasts and hypertrophic chondrocytes (Hessian PA et al. 1993; Kumar A et al. 2003; Healy AM et al. 2006; Schelbergen RF et al 2012). In contrast, these molecules are induced under inflammatory stimuli in monocytes/macrophages, microvascular endothelial cells, keratinocytes and fibroblasts (Hessian PA et al. 1993; Eckert RL et al. 2004; Viemann D et al. 2005; McCormick MM et al. 2005; Hsu K et al. 2005). S100A8 & S100A9 are known to have diverse functions including antimicrobial activities. During infectious processes S100A8 and S100A9 are delivered to the tissue abscess by recruited neutrophils. S100A8 & S100A9 exist mainly as a S100A8:S100A9 heterodimer which is termed calprotectin based on its role in innate immunity (Korndorfer IP et al. 2007). Calprotectin inhibits bacterial growth through chelation of extracellular manganese Mn(2+), zinc Zn(2+) and possibly iron Fe(2+) and thus restricts metal-ion availability during infection (Damo SM et al. 2013; Brophy MB et al. 2012, 2013; Hayden JA et al. 2013; Gagnon DM et al. 2015; Nakashige TG et al. 2015). Calprotectin exhibited antimicrobial activity for a broad range of Gram-positive and Gram-negative bacterial pathogens including Staphylococcus aureus, Staphylococcus epidermidis, Staphylococcus lugdunensis, Enterococcus faecalis, Acinetobacter baumannii, Pseudomonas aeruginosa, Escherichia coli, Shigella flexneri and Acinetobacter baumannii (Damo SM et al. 2013; Kehl-Fie TE et al. 2011; Nakashige TG et al. 2015).
Both S100A8 and S100A9 belong to the S100 family of helix-turn-helix (EF-hand) calcium Ca(2+)-binding proteins. S100 proteins are involved in a wide range of cellular functions (Donato R et al. 2013; Zackular JP et al. 2015; Vogl et al. 2007). Within cells, S100 proteins are involved in aspects of regulation of proliferation, differentiation, apoptosis, Ca(2+) homeostasis, inflammation and migration/invasion (Donato R et al. 2013). During infection, certain S100 proteins can be secreted or released by cells to act as damage-associated molecular patterns (DAMPs) and interact with pattern recognition receptors to modulate inflammatory responses (Foell D et al. 2007; Vogl et al. 2007). In addition, these inflammatory S100 proteins have antimicrobial function by sequestering essential transition metals from bacteria, preventing their growth (Zackular JP et al. 2015). The fundamental structural unit of S100 proteins is a highly integrated antiparallel dimer (Potts BC et al. 1995; Heizmann CW et al. 2002; Brodersen DE et al. 1999; Moroz OV et al. 2009; Gagnon DM et al. 2015). All S100 proteins form this structure as homodimers. S100A8 and S100A9 are unique among all members of the S100 family because they preferentially form a heterodimer. Calprotectin (S100A8:S100A9) and other S100 proteins are Ca(2+)-activated regulators (Brophy MB et al. 2012; Donato R et al. 2013). Inside the cell, where the basal level of Ca(2+) is in the nanomolar range, S100 proteins can serve as a sensor of Ca(2+)-mediated signals. In the extracellular milieu, S100 proteins are perpetually (Ca2+)-bound because Ca(2+) concentration is in the millimolar range. Ca(2+) is also known to stimulate formation of higher order oligomers of S100 proteins, including S100A8/S100A9 tetramers (Leukert N et al. 2006; Korndörfer IP et al. 2007). Upon dimerization S100A8 and S100A9 form two metal binding sites at the dimer interface, both of which can bind to Zn(2+) with high affinity (Kd Zn(2+) about 10e-9 M) (Damo SM et al. 2013; Brophy MB et al. 2013). A chelation of Mn(2+) involves a single binding site (Kd Mn(2+) around 10e-7 - 10e-8 M) (Damo SM et al. 2013; Hayden JA et al. 2013; Gagnon DM et al. 2015).
Thus, calprotectin S100A8:S100A9 inhibits bacterial growth by targeting transition metals and sequestering these metals in a process referred to as nutritional immunity.
Where:
  S100A8:S100A9:Ca2+:Zn2+ = complex of 4 Ca2+, 4 Zn2+, 2 calprotectin
References, PMID: 15598812, 23276281, 11991838, 26055713, 15191538, 7552751, 26302479, 17767165, 25597447, 10026247, 21843872, 22834835, 15699168, 22127564, 24245608, 16216873, 8445331, 14555857, 23431180, 23082970, 16690079, 19386136, 16682612, 17553524

Reaction 5: LCN2:2,5DHBA binds Fe3+
Inputs: LCN2:2,5DHBA + Fe3+
Outputs: LCN2:2,5DHBA:Fe3+
Location: extracellular region
Neutrophil gelatinase associated lipocalin (LCN2, NGAL) is a member of the lipocalin superfamily that is involved in iron trafficking both in and out of cells. LCN2 binds iron via an association with 2,5 dihydroxybenzoic acid (2,5DHBA), a siderophore that shares structural similarities with bacterial enterobactin, and delivers or removes iron from the cell via interacting with different receptors, depending on cellular requirement (Goetz et al. 2002, Devireddy et al. 2010). LCN2 is a potent bacteriostatic agent in iron limiting conditions therefore it is proposed that LCN2 participates in the antibacterial iron depletion strategy of the innate immune system (Flo et al. 2004).
Where:
  LCN2:2,5DHBA = complex of 2.5DHBA, LCN2
  2.5DHBA = 2,5-dihydroxybenzoic acid
  LCN2:2,5DHBA:Fe3+ = complex of LCN2:2,5DHBA, Fe3+
References, PMID: 20550936, 15531878, 12453412

Members (6): LCN2, LTF, S100A7, S100A7A, S100A8, S100A9